# LMTK2
Type: protein
Organism: Homo sapiens
Identifier: Q8IWU2
Protein name: Serine/threonine-protein kinase LMTK2

Curated causal relations that act on it:
1. CDK5 (Cyclin-dependent kinase 5) up-regulates LMTK2 by phosphorylation at Ser1450 (LQTSKYFsPPPPARS).
  Evidence (PMID 22220831; Homo sapiens, neuron, brain): Here, we demonstrate that lmtk2 is phosphorylated on serine-1418 (lmtk2ser ) by cdk5/p35 and present evidence that this regulates its ability to phosphorylate pp1cthr __
2. CDK5 (Cyclin-dependent kinase 5) down-regulates LMTK2 by phosphorylation.
  Evidence (PMID 12832520; Homo sapiens): Cprk displays catalytic activity in in vitro kinase assays and is itself phosphorylated by cdk5/p35. Cdk5/p35 inhibits cprk activity.